Organism: Homo sapiens
Assembly: Heterotrimer

Components:
1. PRKAB2 (5'-AMP-activated protein kinase subunit beta-2, UniProt O43741), 1 copy
2. PRKAA1 (5'-AMP-activated protein kinase catalytic subunit alpha-1, UniProt Q13131), 1 copy
3. PRKAG2 (5'-AMP-activated protein kinase subunit gamma-2, UniProt Q9UGJ0), 1 copy

EC: 2.7.11.1
Rhea reactions: RHEA:46608
Reactome: R-HSA-6805467, R-HSA-380961
ChEMBL targets: CHEMBL4106163
hu.MAP: huMAP3_01652.1
Evidence: biological system reconstruction evidence based on paralogy evidence used in manual assertion (ECO:0005546)
References: PMID 25412657, PMID 30423971

Complex: AMPK complex, alpha1-beta2-gamma2 variant
Complex Portal accession: CPX-5846
Also called: AMPK complex; AMP-activated protein kinase complex

Energy sensor serine/threonine kinase that plays a key role in regulating cellular energy metabolism. Energy stress manifests as a drop in the ratio of adenosine triphosphate (ATP) to AMP/ADP, which activates AMPK's kinase activity, allowing it to upregulate ATP-generating catabolic pathways and to reduce energy-consuming catabolic pathways and cellular programs: inhibits protein, carbohydrate and lipid biosynthesis, as well as cell growth and proliferation. AMPK acts via direct phosphorylation of metabolic enzymes, and by longer-term effects via phosphorylation of transcription regulators.

Properties: Heterotrimer consisting of a catalytic alpha-subunit (PRKAA1 or PRKAA2), a scaffolding beta-subunit (PRKAB1 or PRKAB2) and a regulatory gamma-subunit (PRKAG1, PRKAG2 or PRKAG3) subunits. The beta scaffolding subunit mediates AMPK assembly by bridging alpha and gamma subunits. Alterations in AMP/ATP ratio are sensed by the gamma subunit through four cystathionine beta-synthase (CBS) motifs forming three AMP binding sites, two of which are exchangeable with ATP. The alpha catalytic subunit contains an N-terminal Ser/Thr kinase domain (KD), a putative autoinhibitory domain (AID) and a C-terminal region required for beta subunit binding. AMPK is activated (approximately 1000-fold) via phosphorylation of a conserved threonine in the activation loop of the KD by upstream protein kinases. Binding of AMP to the non-catalytic gamma subunit results in allosteric activation, inducing phosphorylation on Thr-183 of the alpha subunit.

Gene Ontology: AMP-activated protein kinase activity (GO:0004679); ATP binding (GO:0005524); nucleotide-activated protein kinase complex (GO:0031588); AMP binding (GO:0016208)